Type: small molecule
Organism: Homo sapiens

Curated causal relations that act on it:
CYP1B1 (Cytochrome P450 1B1) up-regulates the quantity of [this small molecule] by chemical modification.
  Evidence (PMID 8790407; Homo sapiens, MCF-7 cell): These studies demonstrate that human P450 1B1 is a catalytically efficient E2 4-hydroxylase that is likely to participate in endocrine regulation and the toxicity of estrogens.

17beta-estradiol (small molecule) up-regulates the quantity of [this small molecule] as its precursor.
  Evidence (PMID 8790407; Homo sapiens, MCF-7 cell): These studies demonstrate that human P450 1B1 is a catalytically efficient E2 4-hydroxylase that is likely to participate in endocrine regulation and the toxicity of estrogens.

Regulated entity: 4-hydroxy-17beta-estradiol
Identifier: CHEBI:62845